Setd3 (MGI:MGI:1289184)
Organism: Mus musculus
Type: Gene Ontology causal activity model

Annotated activities:
- Setd3 has RNA polymerase II-specific DNA-binding transcription factor binding; input Myod1 [physical interaction: PMID 21832073]
- Setd3 has histone H3K36 methyltransferase activity [direct assay: PMID 21832073]
- Setd3 has histone H3K4 methyltransferase activity [direct assay: PMID 21832073]
- Setd3 acts causally upstream of or within positive regulation of transcription by RNA polymerase II [direct assay: PMID 21832073]
- Setd3 acts causally upstream of or within positive regulation of muscle cell differentiation [mutant phenotype: PMID 21832073]
- Setd3 acts causally upstream of or within positive regulation of transcription by RNA polymerase II (input Myog) [genetic interaction: PMID 21832073]
Other statements:
- Setd3 (located in chromatin) [direct assay: PMID 21832073]